L-methionine biosynthesis via de novo pathway in Staphylococcus aureus (strain MRSA252)

Class: Amino-acid biosynthesis

Sub-pathway: L-methionine from L-homocysteine (MetE route)
Step 1 of 1: 5-methyltetrahydropteroyltriglutamate--homocysteine methyltransferase, gene metE (SAR0353), UniProt Q6GJW2, EC 2.1.1.14
  5-methyltetrahydropteroyltri-L-glutamate + L-homocysteine = tetrahydropteroyltri-L-glutamate + L-methionine [RHEA:21196]
  Cofactors: Zn(2+)
  Function: Catalyzes the transfer of a methyl group from 5-methyltetrahydrofolate to homocysteine resulting in methionine formation.
  Evidence for the pathway: by sequence model
